Liver development enabled by smc2 Drer
Organism: Danio rerio
Type: Gene Ontology causal activity model
Gene products: smc2

Activities:
1. activity of smc2 [PMID 34572426]
   is causally upstream of or within DNA damage response [PMID 34572426]

2. activity of smc2 [PMID 34572426]
   is causally upstream of or within liver development [PMID 34572426]
Other statements:
- liver development
- molecular_function
- smc2